Organism: Homo sapiens

Regulation collected from pathway and interaction resources:
ATM (Serine-protein kinase ATM) activates [this gene product] [PhosphoSite, REACH, RLIMS-P, SIGNOR, Sparser, dbPTM, iPTMnet; PMID 17507382, 23449221, 27262532, 18077224]
AR (Androgen receptor) regulates transcription of [this gene product] [HTRIdb; PMID 20610535]
ATM (Serine-protein kinase ATM) regulates transcription of [this gene product] [TRRUST; PMID 18077224]
Phosphorylation at Ser116 by ATM [PhosphoSite, REACH, RLIMS-P, Sparser, dbPTM; PMID 17507382, 23449221, 27262532]
Binding partners, no direction known: [this gene product] [HINT, HPRD; PMID 17396150, 26519825, 29059378, 35895815]; LIG4 [HINT, HPRD, IntAct, SPIKE; PMID 17396150, 23178593, 33961781]; PARP2 [HINT, IntAct, Lit-BM-17; PMID 21812934, 33961781, 26186194]; XRCC1 [HINT, HPRD, IntAct, Lit-BM-17, SPIKE; PMID 17353262, 17396150, 23178593, 29059378, 33961781, 26186194, 27067600]; XRCC4 [HINT, HPRD, IntAct, Lit-BM-17, SPIKE; PMID 17353262, 17396150, 23178593, 26519825, 33961781, 26186194]; XRCC5 [HINT, IntAct, Lit-BM-17, SPIKE; PMID 17396150, 20098424, 23178593, 30291363, 33961781, 26186194]; XRCC6 [HINT, Lit-BM-17; PMID 17396150, 23178593, 33961781, 26186194, 27067600]

Intercellular roles and location: intracellular

Target: APLF
Identifier: Q8IW19
Protein name: Aprataxin and PNK-like factor